Causal activity model. Organism: Saccharomyces cerevisiae S288C.

1. activity of CPX-2911 [mutant phenotype: PMID 29058668]
   is causally upstream of or within chromosome segregation [mutant phenotype: PMID 29058668]
2. activity of CPX-2911 [mutant phenotype: PMID 29058668]
   is causally upstream of or within regulation of DNA replication [mutant phenotype: PMID 29058668]
3. activity of CPX-2911 [mutant phenotype: PMID 29058668]
   is causally upstream of or within sister chromatid cohesion [mutant phenotype: PMID 29058668]

Gene products: CPX-2911

Model: enabled by CPX-2911 Scer